Enhance activity of PPP in M1 macrophages
Metabolic programming of macrophage functions and pathogens control. Sue-jie Koo, et al. Redox Biol. 2019 Jun;24:101198. PMC6488820, F8

Enhance activity of PPP in M1 macrophages. Up regulation of glycolysis provides the intermediate glucose 6 phosphate to feed the pentose phosphate pathway (PPP). PPP generates NADPH required for NADPH oxidase (NOX2)-dependent superoxide synthesis as well as iNOS-dependent NO synthesis (not shown). PPP end products, glyceraldehyde-3-phosphate and fructose-6-phosphate supply substrates to glycolysis pathway.
